Rcbtb2: innate immunity interactions
Curated in InnateDB. Organism: Mus musculus.

- Tal1 interacts with Rcbtb2 (physical association; Rcbtb2 dna). chromatin immunoprecipitation assay, hematopoietic progenitor cell, hematopoietic cell line, PMID 19346495